EC 2.3.1.5: arylamine N-acetyltransferase (BRENDA) (part 1 of 10)
Reaction: acetyl-CoA + an arylamine = CoA + an N-acetylarylamine
Class: Transferases > Acyltransferases > Transferring groups other than aminoacyl groups
Synonyms: (MYCAB)NAT1, 2-naphthylamine N-acetyltransferase, 4-aminobiphenyl N-acetyltransferase, acetyl CoA-arylamine N-acetyltransferase, acetyltransferase, 2-naphthylamine N-, acetyltransferase, 4-aminobiphenyl, acetyltransferase, arylamine, acetyltransferase, p-aminosalicylate N-, acetyltransferase, procainamide N-, acetyltransferase, serotonin N-, arylamine acetylase, arylamine acetyltransferase, arylamine N-acetyl transferase, arylamine N-acetyltransferase, arylamine N-acetyltransferase 1, arylamine N-acetyltransferase 2, arylamine N-acetyltransferase C, arylamine N-acetyltransferase I, arylamine N-acetyltransferase type 1, arylamine N-acetyltransferase type 2, arylamine N-acetyltransferase type I, arylamine-N-acetyltransferase 1, BanatA, BanatB, BanatC, beta-naphthylamine N-acetyltransferase, indoleamine N-acetyltransferase, MlNAT1, MMNAT, More, MSNAT, N-acetyltransferase, N-acetyltransferase a, N-acetyltransferase b, N-acetyltransferase type 2, N-hydroxyarylamine O-acetyltransferase, NAT, NAT 1, NAT-a, NAT-b, NAT1, NAT2, NAT2*1, NAT2*2, NAT3, NAT31, NfNAT, p-aminosalicylate N-acetyltransferase, PANAT, rhesus NAT2, serotonin acetyltransferase, serotonin N-acetyltransferase, STNAT, TBNAT, UDP-2-acetamido-3-amino-2,3-dideoxy-D-glucuronic acid 3-N-acetyltransferase, UDP-D-Glc(2NAc3N)A 3-N-acetyltransferase, WbpD
BRENDA pathways: serotonin metabolism
KEGG pathways: Biosynthesis of secondary metabolites; Caffeine metabolism; Drug metabolism - other enzymes; Histidine metabolism; Microbial metabolism in diverse environments; Nitrotoluene degradation; Tryptophan metabolism
MetaCyc pathways: serotonin and melatonin biosynthesis

Glowinski, I.B.; Weber, W.W.; Fysh, J.M.; Vaught, J.B.; King, C.M. Evidence that arylhydroxamic acid N,O-acyltransferase and the genetically polymorphic N-acetyltransferase are properties of the same enzyme in rabbit liver (1980), J. Biol. Chem., 255, 7883-7890.
Organisms: Oryctolagus cuniculus
Protein: slow and fast acetylator phenotype
Substrates and products: acetyl-CoA + 2-aminofluorene -> CoA + 2-acetylaminofluorene; acetyl-CoA + 4-aminobenzoic acid -> CoA + 4-acetylaminobenzoic acid; acetyl-CoA + sulfamethazine -> CoA + N-4-acetylsulfamethazine
Specific activity: 0.145 µmol/min/mg (2-aminofluorene); 0.177 µmol/min/mg (sulfamethazine)
Localisation: cytosol
Source tissue: liver
Subunits: monomer (1 * 33000, SDS-PAGE)
Molecular weight: 33000 Da (gel filtration)

Fajardo, N.; Abreu, P.; Alonso, R. Determination of kinetic properties of serotonin-N-acetyltransferase in bovine pineal gland using HPLC with fluorimetric detection (1992), J. Pineal Res., 13, 80-84.
Organisms: Bos taurus
Substrates and products: acetyl-CoA + tryptamine -> CoA + N-acetyltryptamine
KM: 0.028 mM for acetyl-CoA; 0.031 mM for tryptamine
Source tissue: pineal gland

Grant, D.M.; Blum, M.; Beer, M.; Meyer, U.A. Monomorphic and polymorphic human arylamine N-acetyltransferases: a comparison of liver isozymes and expressed products of two cloned genes (1991), Mol. Pharmacol., 39, 184-191.
Organisms: Homo sapiens
Protein: genetic polymorphism
Substrates and products: acetyl-CoA + 2-aminofluorene -> CoA + 2-acetylaminofluorene; acetyl-CoA + 4-aminobenzoic acid -> CoA + 4-acetylaminobenzoic acid (N-acetyltransferase 1); acetyl-CoA + 4-aminosalicylic acid -> CoA + 4-acetylamino-2-hydroxybenzoate (N-acetyltransferase 1); acetyl-CoA + procainamide -> CoA + N-acetylprocainamide (N-acetyltransferase 2); acetyl-CoA + sulfamethazine -> CoA + N-4-acetylsulfamethazine (N-acetyltransferase 2)
Localisation: cytosol
Source tissue: liver
Cloning: 2 genes, NAT1 and 2, encoding enzyme proteins, transiently expressed in cultured monkey kidney COS-1 cells

Ohtomi, M.; Tomoyuki, I.; Deguchi, T. Arylamine N-acetyltransferase from the chicken kidney: characterization of the enzyme and localization of the mRNA by in situ hybridization (1990), Biomed. Res., 11, 263-267.
Organisms: Gallus gallus
Substrates and products: acetyl-CoA + 2-aminofluorene -> CoA + 2-acetylaminofluorene; acetyl-CoA + 5-methoxytryptamine -> CoA + N-acetyl-5-methoxytryptamine (poor substrate); acetyl-CoA + aniline -> CoA + acetanilide; acetyl-CoA + beta-phenylethylamine -> CoA + N-(2-phenylethyl)-acetaminde (poor substrate); acetyl-CoA + p-phenetidine -> CoA + N-(4-ethoxyphenyl)-acetamide
Source tissue: kidney (distribution); pineal gland
Purification: cDNA-isolation

Watson, A.P.; Wang, P.D.; Sim, E. Arylamine N-acetyltransferase from fast (C57BL6) and slow (A/J) N-acetylating strains of mice (1990), Biochem. Pharmacol., 39, 647-654.
Organisms: Mus musculus
Protein: fast acetylator strain C57BL6, slow acetylator strain A/J
Source tissue: liver
Subunits: monomer (1 * 30000, strain C57BL6); monomer (1 * 33000, strain A/J)
Molecular weight: 30000 Da (strain C57BL6, gel filtration); 33000 Da (strain A/J, gel filtration)
Purification: partial, 3 isozymes from 2 strains

Morton, D.J. Effect of various cations on the activity of pineal gland N-acetyltransferase (EC 2.3.1.5) and hydroxyindole-O-methyl transferase (EC 2.1.1.4) in vitro (1987), J. Pineal Res., 4, 161-167.
Organisms: Rattus norvegicus
Metals and ions: Ca2+ (activation); K+ (activation); Mg2+ (activation); Na+ (activation)
Inhibitors (-): Ca2+ (at increased concentrations); Cu2+; K+ (at increased concentrations); Mg2+ (at increased concentrations); Na+ (at increased concentrations)
Source tissue: pineal gland

Rougraff, P.M.; Paxton, R. Purification and partial characterization of checken liver acetyl coenzymeA:arylamine N-acetyltransferase (1987), Comp. Biochem. Physiol. B, 86, 601-606.
Organisms: Columba sp., Gallus gallus, Oryctolagus cuniculus
Protein: pigeon [Columba sp.]
Substrates and products: acetyl-CoA + 4-methylaniline -> CoA + N-acetyl-4-methylaniline [Gallus gallus, Oryctolagus cuniculus, Columba sp.]; acetyl-CoA + 4-nitroaniline -> CoA + N-acetyl-4-nitroaniline [Gallus gallus, Columba sp.]
Inhibitors (-): coenzyme A [Columba sp., Gallus gallus, Oryctolagus cuniculus]
KM: 0.013 mM for acetyl-CoA [Gallus gallus]
Source tissue: liver [Gallus gallus, Oryctolagus cuniculus, Columba sp.]
Molecular weight: 34000 Da (gel filtration) [Gallus gallus]
pH optimum: 7.7-8.6 [Gallus gallus]

Jendryczko, A.; Drozdz, M. Effects of some complexing agents on acetyl-CoA:arylamine N-acetyltransferase (1985), Rev. Roum. Biochim., 22, 201-203.
Organisms: Mesocricetus auratus
Activators (+): 2-mercaptoethanol (1 mM, activation); cysteine (activation); Dimercaptosuccinate (1 mM, activation); no activation by EDTA or histidine; Penicillamine (1 mM, activation)
Inhibitors (-): Cu2+ (reversible by EDTA or histidine); Zn2+ (reversible by dimercaptosuccinate)

Gollamudi, R.; Rackley, R.J.; Autian, J. A new substrate for the measurement of N-acetyltransferase activity (1983), Enzyme, 30, 155-161.
Organisms: Homo sapiens, Mus musculus, no activity in Canis familiaris, Oryctolagus cuniculus, Rattus norvegicus
Substrates and products: acetyl-CoA + 2-(4-aminobenzamido)pyridine -> CoA + 2-(4-acetylamidobenzamido)pyridine [Mus musculus, Homo sapiens, Rattus norvegicus, Oryctolagus cuniculus]
Source tissue: liver [Mus musculus, Homo sapiens, Rattus norvegicus, Oryctolagus cuniculus]

Paul, R.C.; Ratledge, C. Further studies on anthranilate N-acetyltransferase and the metabolism of N-acetylanthranilic acid in Aerobacter aerogenes (1973), Biochim. Biophys. Acta, 320, 9-15.
Organisms: Klebsiella aerogenes, Klebsiella aerogenes N5-36
Natural substrates and products: acetyl-CoA + an arylamine -> CoA + a N-acetylarylamine (constitutive enzyme) [Klebsiella aerogenes]
Substrates and products: acetyl-CoA + 2-aminobenzoic acid => CoA + N-acetylanthranilate (i.e. anthranilate, ir) [Klebsiella aerogenes]; acetyl-CoA + 3-aminobenzoic acid -> CoA + N-acetyl-3-aminobenzoic acid [Klebsiella aerogenes]; acetyl-CoA + 4-aminobenzoic acid -> CoA + 4-acetylaminobenzoic acid (poor) [Klebsiella aerogenes, Klebsiella aerogenes N5-36]; acetyl-CoA + aniline -> CoA + acetanilide [Klebsiella aerogenes, Klebsiella aerogenes N5-36]; not butyryl-CoA [Klebsiella aerogenes, Klebsiella aerogenes N5-36]; no substrate: glucosamine 6-phosphate [Klebsiella aerogenes, Klebsiella aerogenes N5-36]; propionyl-CoA can replace acetyl-CoA [Klebsiella aerogenes, Klebsiella aerogenes N5-36]
Inhibitors (-): glucosamine [Klebsiella aerogenes]; glucosamine 6-phosphate [Klebsiella aerogenes]; iodoacetic acid [Klebsiella aerogenes]; N-ethylmaleimide [Klebsiella aerogenes]; p-chloromercuribenzoate [Klebsiella aerogenes]; propionyl-CoA [Klebsiella aerogenes]; salicylic acid [Klebsiella aerogenes]
KM: 12.5 mM for 3-aminobenzoic acid [Klebsiella aerogenes]; 13 mM for 2-aminobenzoic acid [Klebsiella aerogenes]

Barenholz, Y.; Edelman, I.; Gatt, S. Amine:acetyl CoenzymeA acetyltransferase from the soluble fraction of Hansenula ciferri: isolation and properties (1974), Biochim. Biophys. Acta, 358, 262-274.
Organisms: Wickerhamomyces ciferrii
Substrates and products: acetyl-CoA + 4-nitroaniline -> CoA + 4-nitroacetanilide; acetyl-CoA + D-glucosamine -> CoA + N-acetyl-D-glucosamine; acetyl-CoA + decylamine -> CoA + N-acetyldecylamine; acetyl-CoA + dodecylamine -> CoA + N-acetyldodecylamine; acetyl-CoA + hexylamine -> CoA + N-acetylhexylamine; acetyl-CoA + histamine -> CoA + N-acetylhistamine; acetyl-CoA + hydroxytyramine -> CoA + ?; acetyl-CoA + long-chain primary amines -> CoA + ? (C6-C16); acetyl-CoA + noradrenaline -> CoA + ?; acetyl-CoA + octylamine -> CoA + N-acetyloctylamine; acetyl-CoA + p-tyramine -> CoA + N-acetyl-p-tyramine; acetyl-CoA + serotonin -> CoA + N-acetylserotonin; acetyl-CoA + tetradecylamine -> CoA + N-acetyltetradecylamine; acetyl-CoA + tryptamine -> CoA + N-acetyltryptamine; no substrate: polyamines, amino acids, sphingosine bases, ethanolamine, C1-C4 primary amines, some secondary and tertiary amines
Activators (+): albumin (activation, with long-chain primary amines as substrate)
Inhibitors (-): AgNO3; cholate; coenzyme A; deoxycholate; dithiothreitol (above 0.5 mM, not); DTNB; EDTA (partly reversible by MgCl2); no inhibition by acetylated products and 2-mercaptoethanol; p-hydroxymercuribenzoate; p-mercuribenzoate; palmitoyl-CoA; taurocholate; Triton X-100
KM: reaction kinetics; 0.07 mM for tetradecylamine; 0.08 mM for octylamine; 0.14 mM for Hexylamine; 0.14-0.145 mM for p-tyramine; 0.28-0.37 mM for 4-nitroaniline; 0.3 mM for dodecylamine; 0.42 mM for serotonin; 0.53 mM for tryptamine (pineal gland); 0.71-0.72 mM for hydroxytyramine; 0.72 mM for histamine; 0.77-0.8 mM for decylamine
Localisation: cytosol
pH optimum: pH-optimum depends on buffer; 7.3 (tricine buffer); 7.5 (potassium phosphate or piperazine-N,N-bis(2-ethanolsulfonic acid) buffer); 8.3 (N-tris(hydroxymethyl)methyl-2-aminoethane buffer); 9.5 (cyclohexylamineopropanesulfonic acid buffer); 9.8 (trisethanolamine buffer)
Stability: glycerol, 10% v/v, stabilizes; sucrose or mannitol, 0.1 M, cannot fully replace glycerol; Tris-buffer cannot replace phosphate buffer during purification
Storage: -20°C, at least 2 years in the presence of 10% glycerol v/v
Purification: partial

Andres, H.H.; Kolb, H.J.; Weiss, L. Purification and physical-chemical properties of acetyl-CoA:arylamine N-acetyltransferase from pigeon liver (1983), Biochim. Biophys. Acta, 746, 182-192.
Organisms: Columba sp.
Protein: pigeon
Natural substrates and products: acetyl-CoA + an arylamine -> CoA + a N-acetylarylamine (constitutive enzyme)
Substrates and products: acetyl-CoA + 4-nitroaniline -> CoA + N-acetyl-4-nitroaniline
Inhibitors (-): DTNB; methopterin (kinetics)
Specific activity: 14.02 µmol/min/mg
Source tissue: liver
Subunits: monomer (1 * 31900, SDS-PAGE); enzyme forms dimer under conditions of catalysis
Molecular weight: amino acid analysis; 31900 Da (1 * 31900, SDS-PAGE); 32900 Da (high-speed sedimentation equilibrium analysis); 33000 Da (gel filtration)
pH optimum: pI: 4.8
pH stability: 6-8.5 (in several buffer systems, at 4°C, several days stable)
Stability: dithiothreitol stabilizes; EDTA stabilizes; repeated freeze-thawing inactivates
Storage: -70°C, frozen at neutral pH in liquid nitrogen, no loss of activity over a long-time range; 4°C, several days in various buffer systems at pH 6.0-8.5
Purification: affinity chromatography

Andres, H.H.; Kolb, H.J.; Schreiber, R.J.; Weiss, L. Characterization of the active site, substrate specificity and kinetic properties of acetyl-CoA:arylamine N-acetyltransferase from pigeon liver (1983), Biochim. Biophys. Acta, 746, 193-201.
Organisms: Anas sp., Columba sp., Meleagris gallopavo, Oncorhynchus mykiss
Protein: duck [Anas sp.]; pigeon [Columba sp.]; trout [Oncorhynchus mykiss]
Reaction and mechanism: acetyl-CoA + an arylamine = CoA + an N-acetylarylamine (mechanism and characterization of active site) [Columba sp.]
Substrates and products: the reaction proceeds via a covalent acetyl-enzyme intermediate [Columba sp.]; no substrate: o-nitroaniline [Columba sp.]; 4-nitroacetanilide, 4-nitrophenylacetate can replace acetyl-CoA [Columba sp.]; no substrate: 2-amino-6-nitropyridine [Columba sp.]; p-nitroacetanilide + aniline -> p-nitroaniline + acetanilide [Columba sp.]
Inhibitors (-): 3',5'-ADP (kinetics) [Columba sp.]; AMP (kinetics) [Columba sp.]; coenzyme A [Columba sp.]; DTNB (partly reversible by dithioerythritol) [Columba sp.]; iodoacetamide [Columba sp.]; iodoacetic acid [Columba sp.]; p-chloromercuribenzoate [Columba sp.]
KM: kinetic data of various acetyl donors with 4-nitroaniline or aniline as acceptor amine and of various acceptor amines with acetyl-CoA as donor [Columba sp.]
Source tissue: liver [Meleagris gallopavo, Oncorhynchus mykiss, Anas sp., Columba sp.]
pH optimum: pH-optimum depends on the nature of the acetyl acceptor amine [Meleagris gallopavo, Oncorhynchus mykiss, Anas sp., Columba sp.]; 5.9 (4-nitroaniline) [Columba sp.]; 6.4 (1,2-phenylenediamine) [Columba sp.]; 7 (1,3-phenylenediamine) [Columba sp.]; 7.9 (1,4-phenylenediamine) [Columba sp.]; 9.1 (benzylamine) [Columba sp.]

Hasmann, M.J.; Seidl, P.H.; Engelhardt, G.; Schleifer, K.H. Acetyl-coenzyme A: arylamine N-acetyltransferases in microorganisms: screening and isolation of an enzyme from Bacillus cereus (1986), Arch. Microbiol., 146, 275-279.
Organisms: Bacillus cereus, Cordyceps militaris
Protein: distribution among soil microorganisms, overview [Bacillus cereus]; insect pathogen fungus [Cordyceps militaris]
Natural substrates and products: acetyl-CoA + an arylamine -> CoA + a N-acetylarylamine (constitutive enzyme) [Bacillus cereus, Cordyceps militaris]
Substrates and products: acetyl-CoA + 3,5-dimethyl-4-nitroaniline -> CoA + ? [Bacillus cereus]; acetyl-CoA + 4-amino-4'-nitroazobenzene -> CoA + ? [Bacillus cereus]; acetyl-CoA + 4-nitroaniline -> CoA + N-acetyl-4-nitroaniline [Bacillus cereus, Cordyceps militaris]; acetyl-CoA + 4-nitrobenzalhydrazone -> CoA + ? [Bacillus cereus]; acetyl-CoA + aniline -> CoA + acetanilide [Bacillus cereus, Cordyceps militaris]; acetyl-CoA + decylamine -> CoA + N-acetyldecylamine [Bacillus cereus]; no substrate: o-nitroaniline [Bacillus cereus]; no substrate: 2-methyl-4-nitroaniline, 2,4-dinitroaniline, 4-nitrophenylhydrazine, carbopyridine [Bacillus cereus]
KM: 0.04 mM for 4-amino-4'-nitroazobenzene [Bacillus cereus]; 0.28-0.37 mM for 4-nitroaniline [Bacillus cereus]; 0.3 mM for 4-nitrobenzalhydrazone [Bacillus cereus]; 0.5 mM for 3,5-dimethyl-4-nitroaniline [Bacillus cereus]; 0.77 mM for acetyl-CoA [Bacillus cereus]; 0.77-0.8 mM for decylamine [Bacillus cereus]
pH range: 6.2-7.3 (about half-maximal activity at pH 6.2 and 7.3) [Bacillus cereus]
Temperature optimum: 32 °C [Bacillus cereus]
Temperature range: 16-36 °C (about half-maximal activity at 16°C and 36°C) [Bacillus cereus]
Thermal stability: 34 °C (inactivation above) [Bacillus cereus]
Stability: dithiothreitol stabilizes [Bacillus cereus]

Yu, P.H.; Boulton, A.A. N-Acylation of tyramines: purification and characterization of an arylamine N-acetyltransferase from rat brain and liver (1979), Can. J. Biochem., 57, 1204-1209.
Organisms: Rattus norvegicus, Rattus norvegicus Wistar
Protein: Wistar [Rattus norvegicus, Rattus norvegicus Wistar]
Substrates and products: acetyl-CoA + 3-tyramine -> CoA + N-acetyl-3-tyramine [Rattus norvegicus]; acetyl-CoA + 4-nitroaniline -> CoA + 4-nitroacetanilide [Rattus norvegicus]; acetyl-CoA + beta-phenylethylamine -> CoA + N-(2-phenylethyl)-acetaminde [Rattus norvegicus, Rattus norvegicus Wistar]; acetyl-CoA + octylamine -> CoA + N-acetyloctylamine [Rattus norvegicus]; acetyl-CoA + p-octopamine -> CoA + N-acetyloctopamine [Rattus norvegicus, Rattus norvegicus Wistar]; acetyl-CoA + p-tyramine -> CoA + N-acetyl-p-tyramine [Rattus norvegicus, Rattus norvegicus Wistar]; acetyl-CoA + serotonin -> CoA + N-acetylserotonin [Rattus norvegicus, Rattus norvegicus Wistar]; acetyl-CoA + tryptamine -> CoA + N-acetyltryptamine [Rattus norvegicus, Rattus norvegicus Wistar]
KM: 0.05 mM for acetyl-CoA [Rattus norvegicus]; 0.08 mM for octylamine [Rattus norvegicus]; 0.08 mM for 3-tyramine [Rattus norvegicus]; 0.11-0.125 mM for serotonin (brain) [Rattus norvegicus]; 0.14-0.145 mM for p-tyramine [Rattus norvegicus]; 0.18 mM for Phenylethylamine [Rattus norvegicus]; 0.28-0.37 mM for 4-nitroaniline [Rattus norvegicus]; 0.3 mM for Phenylethylamine [Rattus norvegicus]; 1.3 mM for p-octopamine (liver) [Rattus norvegicus]
Source tissue: brain (extrapineal distribution) [Rattus norvegicus]; kidney [Rattus norvegicus]; liver [Rattus norvegicus]; in rat tissues [Rattus norvegicus]
Molecular weight: 25000 Da (gel filtration) [Rattus norvegicus]
pH optimum: 7.8 (tyramine in phosphate buffer) [Rattus norvegicus]

Weber, W.W. N-Acetyltransferase (mammalian liver) (1971), Methods Enzymol., 17B, 805-811.
Organisms: Homo sapiens, Platyrrhini, Rattus norvegicus, Oryctolagus cuniculus
Protein: new Zealand white [Oryctolagus cuniculus]
Reaction and mechanism: acetyl-CoA + an arylamine = CoA + an N-acetylarylamine (ping-pong bi-bi mechanism) [Homo sapiens, Rattus norvegicus, Oryctolagus cuniculus, Platyrrhini]
Substrates and products: acetyl-CoA + 4-aminobenzoic acid -> CoA + 4-acetylaminobenzoic acid [Homo sapiens, Rattus norvegicus, Oryctolagus cuniculus]; acetyl-CoA + 4-aminosalicylic acid -> CoA + 4-acetylamino-2-hydroxybenzoate [Homo sapiens, Oryctolagus cuniculus]; acetyl-CoA + aniline -> CoA + acetanilide [Oryctolagus cuniculus]; acetyl-CoA + diaminodiphenylsulfone -> CoA + ? [Oryctolagus cuniculus]; acetyl-CoA + histamine -> CoA + N-acetylhistamine [Rattus norvegicus, Oryctolagus cuniculus]; acetyl-CoA + hydralazine -> CoA + ? [Oryctolagus cuniculus]; acetyl-CoA + isoniazide -> CoA + acetylniazide [Homo sapiens]; acetyl-CoA + isoniazide -> CoA + acetylniazide (i.e. isonicotinyl hydrazide) [Oryctolagus cuniculus]; acetyl-CoA + p-phenetidine -> CoA + N-(4-ethoxyphenyl)-acetamide [Oryctolagus cuniculus]; acetyl-CoA + serotonin -> CoA + N-acetylserotonin [Rattus norvegicus, Oryctolagus cuniculus]; acetyl-CoA + sulfadiazine -> CoA + ? [Homo sapiens, Oryctolagus cuniculus]; acetyl-CoA + sulfamerazine -> CoA + ? [Homo sapiens, Oryctolagus cuniculus]; acetyl-CoA + sulfamethazine -> CoA + N-4-acetylsulfamethazine [Homo sapiens, Rattus norvegicus, Oryctolagus cuniculus]; acetyl-CoA + sulfanilamide -> CoA + ? [Oryctolagus cuniculus]; N-diacetyl cysteamine can replace acetyl-CoA with less than 10% efficiency [Oryctolagus cuniculus]; no substrate: phenylalanine, cyclohexylamine [Oryctolagus cuniculus]; acetylthiocholine can replace acetyl-CoA [Oryctolagus cuniculus]
Inhibitors (-): Cu2+ [Oryctolagus cuniculus, Rattus norvegicus]; Mn2+ [Oryctolagus cuniculus]; no inhibition by CdCl2, arsenite, diisopropylfluorophosphate [Oryctolagus cuniculus]; N-ethylmaleimide [Homo sapiens, Oryctolagus cuniculus, Platyrrhini, Rattus norvegicus]; Ni2+ [Oryctolagus cuniculus]; p-chloromercuribenzoate [Oryctolagus cuniculus]; Zn2+ [Oryctolagus cuniculus]
KM: 0.02 mM for acetyl-CoA [Oryctolagus cuniculus]; 0.18 mM for isoniazid [Oryctolagus cuniculus]
Specific activity: 0.16 µmol/min/mg [Oryctolagus cuniculus]
Source tissue: liver [Homo sapiens, Rattus norvegicus, Oryctolagus cuniculus, Platyrrhini]
pH optimum: 5-9 [Oryctolagus cuniculus]; 5.7 [Rattus norvegicus, Oryctolagus cuniculus, Platyrrhini]; 5.7-7.4 (sulfamethazine) [Oryctolagus cuniculus]
pH stability: 6.5 (irreversible inactivation below) [Oryctolagus cuniculus]
Thermal stability: 55 °C (inactivation after 2 min) [Oryctolagus cuniculus]
Storage: 4°C, 20% loss of activity within 4 days in the presence of 1 mM EDTA [Oryctolagus cuniculus]

Mannens, G.; Siegers, G.; Claeys, A. Assay for acetyl-CoA:arylamine N-acetyltransferase by high-performance liquid chromatography applied to serotonin N-acetylation (1990), Biochim. Biophys. Acta, 1037, 1-6.
Organisms: Columba sp.
Protein: pigeon
Substrates and products: acetyl-CoA + 4-nitroaniline -> CoA + N-acetyl-4-nitroaniline; acetyl-CoA + serotonin -> CoA + N-acetylserotonin; acetyl-CoA + tryptamine -> CoA + N-acetyltryptamine
Inhibitors (-): dithiothreitol
KM: assay based on HPLC; 0.24-0.25 mM for tryptamine; 0.25 mM for serotonin
Specific activity: 3.3 µmol/min/mg
Source tissue: liver
pH optimum: 9.5 (0.1 M glycine/KOH buffer)
pH range: 9.3-9.5 (about half-maximal activity at pH 9.3, maximal at 9.5)
Temperature optimum: 35 °C
Temperature range: 25-40 °C (nearly maximal activity in this range)

Morrissey, J.J.; Edwards, S.B.; Lovenberg, W. Comparison of rat pineal gland and rat liver serotonin-N-acetyltransferase (1977), Biochem. Biophys. Res. Commun., 77, 118-123.
Organisms: Rattus norvegicus, Rattus norvegicus Sprague-Dawley
Protein: Sprague-Dawley [Rattus norvegicus, Rattus norvegicus Sprague-Dawley]
Reaction and mechanism: acetyl-CoA + an arylamine = CoA + an N-acetylarylamine (ping-pong bi-bi mechanism) [Rattus norvegicus]
Natural substrates and products: acetyl-CoA + an arylamine -> CoA + a N-acetylarylamine (constitutive enzyme) [Rattus norvegicus, Rattus norvegicus Sprague-Dawley]; acetyl-CoA + an arylamine -> CoA + a N-acetylarylamine (pineal gland: inducible) [Rattus norvegicus, Rattus norvegicus Sprague-Dawley]
Substrates and products: acetyl-CoA + tryptamine -> CoA + N-acetyltryptamine [Rattus norvegicus, Rattus norvegicus Sprague-Dawley]
KM: 0.05 mM for acetyl-CoA [Rattus norvegicus]; 0.11-0.125 mM for acetyl-CoA [Rattus norvegicus]; 0.24-0.25 mM for tryptamine (liver) [Rattus norvegicus]
Source tissue: liver [Rattus norvegicus]; pineal gland [Rattus norvegicus]
Subunits: dimer (2 * 12000, liver, gel filtration in the presence of cysteamine) [Rattus norvegicus]; tetramer (4 * 10000, pineal gland, gel filtration in the presence of cysteamine) [Rattus norvegicus]
Molecular weight: 10000 Da (4 * 10000, pineal gland, gel filtration in the presence of cysteamine) [Rattus norvegicus]; 12000 Da (2 * 12000, liver, gel filtration in the presence of cysteamine) [Rattus norvegicus]; 26000 Da (liver, gel filtration) [Rattus norvegicus]; 39000 Da (pineal gland, gel filtration) [Rattus norvegicus]
Stability: cysteamine stabilizes [Rattus norvegicus]

Schulte, E.H.; Schloot, W.; Goedde, H.W. Purification of human liver serotonin/isoniazid N-acetyltransferase by preparative polyacrylamide gel elctrophoresis and determination of molecular weight (1974), Z. Naturforsch. C, 29c, 661-666.
Organisms: Homo sapiens
Substrates and products: acetyl-CoA + isoniazide -> CoA + acetylniazide
KM: 0.38-0.58 mM for isoniazide
Source tissue: liver
Molecular weight: 26500 Da (gel filtration)
Stability: 2-mercaptoethanol stabilizes; cysteine stabilizes; thioglycolate stabilizes
Storage: -60°C, 60-80% loss of activity after 3 weeks; -60°C, at least 3 weeks in the presence of 2-mercaptoethanol, thioglycolate or cysteine

Weber, W.W.; King, C.M. N-Acetyltransferase and arylhydroxamic acid acyltransferase (1981), Methods Enzymol., 77, 272-280.
Organisms: no activity in Canis familiaris, Oryctolagus cuniculus
Substrates and products: acetyl-CoA + 2-aminofluorene -> CoA + 2-acetylaminofluorene [Oryctolagus cuniculus]; acetyl-CoA + 4-aminobenzoic acid -> CoA + 4-acetylaminobenzoic acid [Oryctolagus cuniculus]; acetyl-CoA + 4-aminosalicylic acid -> CoA + 4-acetylamino-2-hydroxybenzoate [Oryctolagus cuniculus]; acetyl-CoA + aniline -> CoA + acetanilide [Oryctolagus cuniculus]; acetyl-CoA + benzidine -> CoA + ? [Oryctolagus cuniculus]; acetyl-CoA + diaminodiphenylsulfone -> CoA + ? [Oryctolagus cuniculus]; acetyl-CoA + histamine -> CoA + N-acetylhistamine [Oryctolagus cuniculus]; acetyl-CoA + hydralazine -> CoA + ? [Oryctolagus cuniculus]; acetyl-CoA + isoniazide -> CoA + acetylniazide [Oryctolagus cuniculus]; acetyl-CoA + methyl bis-2-chloroaniline -> CoA + ? [Oryctolagus cuniculus]; acetyl-CoA + naphthylamine -> CoA + N-acetylnaphthylamine [Oryctolagus cuniculus]; acetyl-CoA + p-phenetidine -> CoA + N-(4-ethoxyphenyl)-acetamide [Oryctolagus cuniculus]; acetyl-CoA + p-tyramine -> CoA + N-acetyl-p-tyramine [Oryctolagus cuniculus]; acetyl-CoA + phenelzine -> CoA + ? [Oryctolagus cuniculus]; acetyl-CoA + procainamide -> CoA + N-acetylprocainamide [Oryctolagus cuniculus]; acetyl-CoA + serotonin -> CoA + N-acetylserotonin [Oryctolagus cuniculus]; acetyl-CoA + sulfadiazine -> CoA + ? [Oryctolagus cuniculus]; acetyl-CoA + sulfamethazine -> CoA + N-4-acetylsulfamethazine [Oryctolagus cuniculus]; acetyl-CoA + sulfanilamide -> CoA + ? [Oryctolagus cuniculus]; acetyl-CoA + sulfapyridine -> CoA + ? [Oryctolagus cuniculus]; acetyl-CoA + thiazolsulfone -> CoA + ? [Oryctolagus cuniculus]; the enzyme exhibits arylhydroxamic acid N,O-acetyltransferase activity [Oryctolagus cuniculus]; N-diacetyl cysteamine can replace acetyl-CoA with less than 10% efficiency [Oryctolagus cuniculus]
Inhibitors (-): Cu2+ [Oryctolagus cuniculus]; Mn2+ [Oryctolagus cuniculus]; no inhibition by CdCl2, arsenite, diisopropylfluorophosphate; no inhibition by paraoxon [Oryctolagus cuniculus]; N-ethylmaleimide [Oryctolagus cuniculus]; Ni2+ [Oryctolagus cuniculus]; p-chloromercuribenzoate [Oryctolagus cuniculus]; Zn2+ [Oryctolagus cuniculus]
Specific activity: 0.198 µmol/min/mg [Oryctolagus cuniculus]
Localisation: cytosol [Oryctolagus cuniculus]
Source tissue: intestine [Oryctolagus cuniculus]; distribution in mammalian tissues [Oryctolagus cuniculus]
Subunits: monomer (1 * 33000, SDS-PAGE) [Oryctolagus cuniculus]
Molecular weight: 33000 Da (1 * 33000, SDS-PAGE) [Oryctolagus cuniculus]
pH optimum: 5-9 (isoniazide, sulfanilamide) [Oryctolagus cuniculus]; 5.6 (sulfamethazine, 2 optima) [Oryctolagus cuniculus]; 5.7 (sulfadiazine) [Oryctolagus cuniculus]; 7.2 (sulfamethazine, 2 optima) [Oryctolagus cuniculus]
Stability: dithiothreitol stabilizes [Oryctolagus cuniculus]
Storage: frozen, over a long-time range as ammonium sulfate precipitate [Oryctolagus cuniculus]

Ohtomi, M.; Sasaki, M.; Deguchi, T. Two arylamine N-acetyltransferases from chicken pineal gland as identified by cDNA cloning (1989), Eur. J. Biochem., 185, 253-261.
Organisms: Gallus gallus
Substrates and products: acetyl-CoA + 2-aminofluorene -> CoA + 2-acetylaminofluorene; acetyl-CoA + 5-methoxytryptamine -> CoA + N-acetyl-5-methoxytryptamine; acetyl-CoA + beta-phenylethylamine -> CoA + N-(2-phenylethyl)-acetaminde (not chicken pineal gland and brain); acetyl-CoA + p-phenetidine -> CoA + N-(4-ethoxyphenyl)-acetamide; acetyl-CoA + tryptamine -> CoA + N-acetyltryptamine (not chicken pineal gland and brain)
Source tissue: brain; kidney; pineal gland
Cloning: liver cDNA clones introduced in Chinese hamster ovary cells

Andres, H.H.; Klem, A.J.; Schopfer, L.M.; Harrison, J.K.; Weber, W.W. On the active site of liver acetyl-CoA. Arylamine N-acetyltransferase from rapid acetylator rabbits (III/J) (1988), J. Biol. Chem., 263, 7521-7527.
Organisms: Columba sp., Oryctolagus cuniculus
Protein: pigeon [Columba sp.]; new Zealand white; rapid acetylator type III/J [Oryctolagus cuniculus]
Reaction and mechanism: acetyl-CoA + an arylamine = CoA + an N-acetylarylamine (mechanism and characterization of active site) [Oryctolagus cuniculus, Columba sp.]
Substrates and products: acetyl-CoA + 4-ethylaniline -> CoA + 4-ethylacetanilide [Oryctolagus cuniculus, Columba sp.]
Inhibitors (-): Bromoacetanilide (product analogue, kinetics) [Columba sp., Oryctolagus cuniculus]; Chloro-beta-naphthalide [Oryctolagus cuniculus]; coenzyme A [Columba sp., Oryctolagus cuniculus]; iodoacetic acid [Columba sp., Oryctolagus cuniculus]
Ki: 0.67 mM for Bromoacetanilide [Oryctolagus cuniculus]
kcat: 25 s-1 for 4-ethylaniline [Oryctolagus cuniculus]
Source tissue: liver [Oryctolagus cuniculus, Columba sp.]

Deguchi, T.; Sakamoto, Y.; Sasaki, Y.; Uyemura, K. Arylamine N-acetyltransferase from chicken liver. I. Monoclonal antibodies, immunoaffinity purification, and amino acid sequences (1988), J. Biol. Chem., 263, 7528-7533.
Organisms: Gallus gallus
Natural substrates and products: acetyl-CoA + an arylamine -> CoA + a N-acetylarylamine (involved in metabolism of drugs and endogenous substances containing an amine or hydrazine group)
Substrates and products: acetyl-CoA + 5-methoxytryptamine -> CoA + N-acetyl-5-methoxytryptamine (poor substrate); acetyl-CoA + aniline -> CoA + acetanilide; acetyl-CoA + beta-phenylethylamine -> CoA + N-(2-phenylethyl)-acetaminde; acetyl-CoA + p-phenetidine -> CoA + N-(4-ethoxyphenyl)-acetamide (i.e. 4-ethoxybenzenamine, best substrate)
Source tissue: liver
Subunits: x * 34000, SDS-PAGE
Molecular weight: 34000 Da (x * 34000, SDS-PAGE)
Purification: monoclonal antibodies

Ohsako, S.; Ohtomi, M.; Sakamoto, Y.; Uyemura, K.; Deguchi, T. Arylamine N-acetyltransferase from chicken liver II. Cloning of cDNA and expression in Chinese hamster ovary cells (1988), J. Biol. Chem., 263, 7534-7538.
Organisms: Gallus gallus
Substrates and products: acetyl-CoA + 5-methoxytryptamine -> CoA + N-acetyl-5-methoxytryptamine; acetyl-CoA + p-phenetidine -> CoA + N-(4-ethoxyphenyl)-acetamide
Source tissue: liver
Subunits: x * 34000, SDS-PAGE, recombinant protein
Molecular weight: 34000 Da (x * 34000, SDS-PAGE, recombinant protein)
Cloning: liver cDNA clones introduced in Chinese hamster ovary cells

Dupret, J.M.; Grant, D.M. Site-directed mutagenesis of recombinant human arylamine N-acetyltransferase expressed in Escherichia coli. Evidence for direct involvement of Cys68 in the catalytic mechanism of polymorphic human NAT2 (1992), J. Biol. Chem., 267, 7381-7385.
Organisms: Homo sapiens
Substrates and products: acetyl-CoA + 2-aminofluorene -> CoA + 2-acetylaminofluorene (N-acetyltransferase 2); acetyl-CoA + 4-aminosalicylic acid -> CoA + 4-acetylamino-2-hydroxybenzoate; acetyl-CoA + procainamide -> CoA + N-acetylprocainamide (N-acetyltransferase 2); acetyl-CoA + sulfamethazine -> CoA + N-4-acetylsulfamethazine (N-acetyltransferase 2)
KM: 3.5 mM for sulfamethazine (isozyme NAT1); 45 mM for procainamide (isozyme NAT1)
Source tissue: liver
Variants: C223G (NAT2, enzymatically active, markedly reduced in vitro stability); C44G (NAT2, enzymatically active, markedly reduced in vitro stability); C68G (NAT2, no enzymatic activity)
Thermal stability: 37 °C (t1/2: 35 h NAT2 wild-type, 3.5 h Cys44Gly-mutant, 0.5 h Cys223Gly-mutant)
Cloning: NAT1 and NAT2, expressed in Escherichia coli XA90

Grant, D.M.; Lottspeich, F.; Meyer, U.A. Evidence for two closely related isozymes of arylamine N-acetyltransferase in human liver (1989), FEBS Lett., 244, 203-207.
Organisms: Homo sapiens
Protein: two isozymes NAT1, NAT2
Substrates and products: acetyl-CoA + 4-aminobenzoic acid -> CoA + 4-acetylaminobenzoic acid; acetyl-CoA + 4-aminosalicylic acid -> CoA + 4-acetylamino-2-hydroxybenzoate; acetyl-CoA + 5-aminosalicylic acid -> CoA + 5-acetylamino-2-hydroxybenzoate; acetyl-CoA + procainamide -> CoA + N-acetylprocainamide; acetyl-CoA + sulfadiazine -> CoA + ?; acetyl-CoA + sulfamerazine -> CoA + ?; acetyl-CoA + sulfamethazine -> CoA + N-4-acetylsulfamethazine
KM: kinetic data of isozymes NAT1 and 2
Specific activity: 0.55 µmol/min/mg
Localisation: cytosol
Source tissue: liver
Subunits: monomer (1 * 31000, SDS-PAGE)
Molecular weight: 31000 Da (1 * 31000, SDS-PAGE)
pH optimum: pI: 4.8
Stability: glycerol and albumin stabilize